Relations of Homo sapiens PHOX2A in PhosphoSitePlus, through Pathway Commons

PHOX2A has its phosphorylation controlled by PRKACA [PMID 19564421].